Modelling the Population Dynamics of Virus Infected Cells (CellML model, repository ModelEngineering/ExplorerSB)

Publication: PMID 11089619

This CellML model runs in OpenCell and COR to replicate the published results (figure 3 - up until the introduction of the drug, which is not described in this set of equations). The units have been checked and they are consistent. This particular CellML model represents model 2 from the published paper.
ABSTRACT: BACKGROUND: Structured interruptions of antiretroviral therapy of HIV-1 infected individuals are currently being tested in clinical trials to study the effect interruptions have on the immune responses and control of virus replication. OBJECTIVE: To investigate the potential risks and benefits of interrupted therapy using standard population dynamical models of HIV replication kinetics. METHODS: Standard population dynamical models were used to study the effect of structured therapy interruptions on the immune effector cells, the latent cell compartment and the emergence of drug resistance. CONCLUSIONS: The models suggest that structured therapy interruption only leads to transient or sustained virus control if the immune effector cells increase during therapy. This increase must more than counterbalance the increase in susceptible target cells induced by therapy. The risk of inducing drug resistance by therapy interruptions or the risk of repopulating the pool of latent cells during drug-free periods may be small if the virus population remains at levels considerably below baseline. However, if the virus load increases during drug-free periods to levels similar to or higher than baseline before therapy, both these risks increase dramatically.
The original paper reference is cited below:
Risks and benefits of structured antiretroviral drug therapy interruptions in HIV-1 infection, Sebastian Bonhoeffer, Michal Rembiszewski, Gabriel M. Ortiz, and Douglas F. Nixon, 2000, AIDS, 14, 2313-2322. PubMed ID: 11089619

Component T
  values: T = 1, s = 10 first order rate constant, dT = 0.01 first order rate constant
  d(T)/dtime = s - (dT * T + b * T * I)
Component I
  values: I = 1, p = 0.05 first order rate constant, dI = 0.3 first order rate constant
  d(I)/dtime = b * T * I - (dI * I + p * E * I + ql * I) + qa * I
Component Il
  values: Il = 1, al = 0.01 first order rate constant
  d(Il)/dtime = ql * I - (al * Il + qa * Il)
Component E
  values: E = 1, c = 0.3 first order rate constant, dE = 0.1 first order rate constant, K = 0.1, dE_ = 0.25 first order rate constant, K_ = 5
  d(E)/dtime = c * E * I / (I + K) - (dE * E + dE_ * E * I / (K_ + I))
Component kinetic_parameters
  values: b = 0.001 first order rate constant, qa = 0.001 first order rate constant, ql = 0.001 first order rate constant